Regulon: RbsR regulon
Species: Vibrio vulnificus CMCP6
Database: RegPrecise 3
Biological process: Ribose utilization
Effector: Ribose
Regulator family: LacI
Regulator locus tag: VV20066
Regulog: RbsR - Vibrionales
Regulator type: Transcription factor
Regulation mode: repressor
Size: 6 genes in 1 operons
Method: comparative genomics reconstruction; positions are relative to the first gene's start codon

Regulated operons:
Operon rbsD-rbsA-rbsC-rbsB-rbsK-rbsR
  Site: TCATCGAAACGTTTCGATGA at -72 (score 7.2)
  rbsD (VV20061): D-ribose pyranase (D-ribose mutarotase) (EC 5.5.1.n1)
  rbsA (VV20062): Ribose ABC transport system, ATP-binding protein RbsA (TC 3.A.1.2.1)
  rbsC (VV20063): Ribose ABC transport system, permease protein RbsC (TC 3.A.1.2.1)
  rbsB (VV20064): Ribose ABC transport system, periplasmic ribose-binding protein RbsB (TC 3.A.1.2.1)
  rbsK (VV20065): Ribokinase (EC 2.7.1.15)
  rbsR (VV20066): Transcriptional repressor of ribose utilization, LacI family
